CSNK2A2 (casein kinase 2, alpha prime polypeptide)
Signalling relations curated in SPIKE. Organism: Homo sapiens.

Interacts with: FGF1 (IP) [PMID 16189514]; FOS (IP) [PMID 16189514]; ATF2 [PMID 9685505]; HSP90B1 (IP) [PMID 16189514]; CSN3 (IP) [PMID 16189514]; CSNK2B (IP) [PMID 10094392, 14667819, 16713569]; MAPK14 (IP) [PMID 16189514]; RNPS1 (Y2H) [PMID 17145710, 17353931]; PIN1 (IP) [PMID 16713569]; CSNK2A1 (Y2H) [PMID 19011756]; HSP90AA1 (IP) [PMID 16189514]; KIF5C (Y2H) [PMID 19011756]